UMP biosynthesis via de novo pathway in Geobacillus sp. (strain WCH70)

Class: Pyrimidine metabolism

Sub-pathway: (S)-dihydroorotate from bicarbonate
Step 2 of 3: Aspartate carbamoyltransferase catalytic subunit, gene pyrB (GWCH70_1044), UniProt C5D8P7, EC 2.1.3.2
  carbamoyl phosphate + L-aspartate = N-carbamoyl-L-aspartate + phosphate + H(+) [RHEA:20013]
  Function: Catalyzes the condensation of carbamoyl phosphate and aspartate to form carbamoyl aspartate and inorganic phosphate, the committed step in the de novo pyrimidine nucleotide biosynthesis pathway.
  Evidence for the pathway: by sequence model
Step 3 of 3: Dihydroorotase, gene pyrC (GWCH70_1045), UniProt C5D8P8, EC 3.5.2.3
  (S)-dihydroorotate + H2O = N-carbamoyl-L-aspartate + H(+) [RHEA:24296]
  Cofactors: Zn(2+)
  Function: Catalyzes the reversible cyclization of carbamoyl aspartate to dihydroorotate.
  Evidence for the pathway: by sequence model

Sub-pathway: orotate from (S)-dihydroorotate (NAD(+) route)
Step 1 of 1: Dihydroorotate dehydrogenase B (NAD(+)), catalytic subunit, gene pyrD (GWCH70_1049), UniProt C5D8Q2, EC 1.3.1.14
  (S)-dihydroorotate + NAD(+) = orotate + NADH + H(+) [RHEA:13513]
  Cofactors: FMN
  Location: Cytoplasm
  Function: Catalyzes the conversion of dihydroorotate to orotate with NAD(+) as electron acceptor.
Step 1 of 1: Dihydroorotate dehydrogenase B (NAD(+)), electron transfer subunit, gene pyrK (GWCH70_1048), UniProt C5D8Q1
  Cofactors: [2Fe-2S] cluster, FAD
  Function: Responsible for channeling the electrons from the oxidation of dihydroorotate from the FMN redox center in the PyrD type B subunit to the ultimate electron acceptor NAD(+).
  Evidence for the pathway: by sequence model

Sub-pathway: UMP from orotate
Step 2 of 2: Orotidine 5'-phosphate decarboxylase, gene pyrF (GWCH70_1050), UniProt C5D8Q3, EC 4.1.1.23
  orotidine 5'-phosphate + H(+) = UMP + CO2 [RHEA:11596]
  Function: Catalyzes the decarboxylation of orotidine 5'-monophosphate (OMP) to uridine 5'-monophosphate (UMP).
  Evidence for the pathway: by sequence model
